dihydrobisanhydrobacterioruberin (cpd32410) in ModelSEED biochemistry

formula C50H74O2, charge 0, mass 707.133; SMILES CC(C)=CC[C@@H](CC/C(C)=C/C=C/C(C)=C/C=C/C(C)=C/C=C/C=C(C)/C=C/C=C(C)/C=C/C=C(C)/C=C/[C@H](CC=C(C)C)C(C)(C)O)C(C)(C)O; InChIKey DBVNNKGZPLOLDX-VFYNWLBVSA-N

Synonyms: (3S,4E,6E,8E,10E,12E,14E,16E,18E,20E,22E,24E,26E,30R)-2,6,10,14,19,23,27,31-octamethyl-3,30-bis(3-methylbut-2-en-1-yl)dotriaconta-4,6,8,10,12,14,16,18,20,22,24,26-dodecaene-2,31-diol

MetaCyc CPD-18007; ChEBI 87161

Formed in:
- H2O + DMAPP + 2-(3-methylbut-2-enyl)-3,4-didehydro-1,2-dihydro-psi,psi-caroten-1-ol => PPi + dihydrobisanhydrobacterioruberin (rxn47034)
Consumed in:
- Acceptor + dihydrobisanhydrobacterioruberin <=> Donor-H2 + 2,2'-bis-(3-methylbut-2-enyl)-3,4,3',4'-tetradehydro-1,2,1',2'-tetrahydro-psi,psi-carotene-1,1-diol (rxn42293, EC 1.3.99.37)
- Sulfur-Acceptors + dihydrobisanhydrobacterioruberin <=> 2 H+ + Donor-H2 + 2,2'-bis-(3-methylbut-2-enyl)-3,4,3',4'-tetradehydro-1,2,1',2'-tetrahydro-psi,psi-carotene-1,1-diol (rxn52380)